A compound

Properties:
* Formula: C6H8N2O2SR4

Reactions:
* [Protein]-L-serine + [Protein]-L-cysteine <=> this compound + H2O (R13365, EC 3.13.2.4)
* [Protein]-dehydroalanine + [Protein]-L-cysteine <=> this compound (R13367, EC 3.13.2.4)

Name of this compound: [Protein] with lanthionine crosslink
KEGG compound C22954

Comment:
* Generic compound in reaction hierarchy

Cross-references:
* PubChem: 500141085
